FASLG: pathway-derived functional interactions
Reactome functional interaction network. Organism: Homo sapiens.

- FASLG acts on [activation] BID, CASP7, CHUK, IKBKB, IKBKG, MAP2K4, MAP2K6, MAP2K7, OGT, RIPK3, SMPD1, STUB1.
- FASLG acts on and is inhibited (-) by [activation, inhibition, same complex, same reaction, shared input] CFLAR.
- FASLG acts on and is inhibited (-) by [activation, inhibition, same reaction] BIRC3.
- FASLG acts on and is inhibited (-) by [activation, inhibition] BIRC2.
- FASLG is acted on by [activation] CDK4, CLTC, EZR.
- FASLG is acted on by [catalysis, same complex, same reaction, shared input] CASP8.
- FASLG is functionally linked, without direction, to [same complex, same reaction, shared input] FADD, FAS, MAP3K5, RIPK1.
- FASLG is functionally linked, without direction, to [same complex, same reaction] TNFRSF6B.
- FASLG is functionally linked, without direction, to [same complex, shared input] BTK, CASP10, CD95, DAXX, FAF1, SRC, SYK.
- FASLG is functionally linked, without direction, to [same reaction] CASP2, CRADD, TNF, TNFRSF10A, TNFRSF10B, TNFRSF1A, TNFSF10, TRADD, TRAF1, TRAF2.
- FASLG is inhibited by (-) [inhibition] HSPB1, PTPN11.